ambrisentan
Homo sapiens, Comparative Toxicogenomics Database, MeSH C467894

Interactions in context:
- ambrisentan binds to and results in decreased activity of EDNRA protein (PMID 16219361)

Effects on cell and tissue processes:
- [Clarithromycin results in decreased xenobiotic metabolic process] which results in increased abundance of ambrisentan, in Tissues (PMID 23748747)
